Regulon: C5_04410C_A regulon
Species: Candida albicans SC5314
Database: YEASTRACT+
Systematic name: C5_04410C_A
Product: uncharacterized protein
Targets: 1 genes: 0 with DNA binding evidence, 1 with expression evidence, 0 with both
Sign: positive means that the factor raises the gene's expression

lacZ - wt vs TF mutant (indirect evidence; PMID 17433645). Strain SC5314. Condition: YPD growth, 37.C. Genes negatively regulated (1):
FRE7
